ModelSEED biochemistry: EC 1.8.3

21 reactions.

rxn46326 | unnamed reaction | O2 + H+ + dithioholomycin => H2O2 + 6-acetamido-1,2-dithiolo[4,3-b]pyrrol-5(4H)-one | EC 1.8.3.M1; MetaCyc RXN-16870
rxn00383 | Sulfite:oxygen oxidoreductase | H2O + O2 + Sulfite => H2O2 + Sulfate + H+ | EC 1.8.3.1; KEGG R00533; MetaCyc SULFITE-OXIDASE-RXN; Rhea 24600, 24601, 24602, 24603; also called Sulfite oxidase; sulfite oxidase
rxn27265 | sulfite oxidase | H2O + O2 + Sulfite => H2O2 + Sulfate + H+ | EC 1.8.3.1; KEGG R00533; MetaCyc SULFITE-OXIDASE-RXN; Rhea 24600, 24601, 24602, 24603; also called Sulfite:oxygen oxidoreductase; sulfite:oxygen oxidoreductase; obsolete duplicate of rxn00383, rxn32966
rxn32966 | Sulfite oxidase | H2O + O2 + Sulfite => H2O2 + Sulfate + H+ | EC 1.8.3.1; KEGG R00533; MetaCyc SULFITE-OXIDASE-RXN; Rhea 24600, 24601, 24602, 24603; also called Sulfite:oxygen oxidoreductase; sulfite:oxygen oxidoreductase; obsolete duplicate of rxn00383, rxn27265
rxn34006 | Sulfite Oxidase | 0.5 O2 + Sulfite => Sulfate + H+ | EC 1.8.3.1
rxn05764 | thiol:oxygen oxidoreductase | O2 + 4 R'C(R)SH <=> 2 H2O + 2 R'C(R)S-S(R)CR' | EC 1.8.3.2; KEGG R00057
rxn27313 | thiol oxidase | O2 + 2 Sulfhydryls <=> H2O2 + R'C(R)S-S(R)CR' | EC 1.8.3.2; MetaCyc THIOL-OXIDASE-RXN; also called sulfhydryl oxidase; thiol:oxygen oxidoreductase
rxn27314 | thiol oxidase | O2 + 2 Sulfhydryls <=> H2O2 + R'C(R)S-S(R)CR' | EC 1.8.3.2; MetaCyc THIOL-OXIDASE-RXN; also called sulfhydryl oxidase; thiol:oxygen oxidoreductase; obsolete duplicate of rxn27313
rxn29009 | Thiol oxidase | O2 + 4 Sulfhydryls <=> 2 H2O + 2 R'C(R)S-S(R)CR' | EC 1.8.3.2
rxn38719 | THIOL-OXIDASE-RXN.e | O2 + 4 Sulfhydryls <=> 2 H2O + 2 R'C(R)S-S(R)CR' | EC 1.8.3.2; also called Thiol oxidase; obsolete duplicate of rxn29009, rxn38720
rxn38720 | THIOL-OXIDASE-RXN.n | O2 + 4 Sulfhydryls <=> 2 H2O + 2 R'C(R)S-S(R)CR' | EC 1.8.3.2; also called Thiol oxidase; obsolete duplicate of rxn29009, rxn38719
rxn43576 | FAD-dependent 3-benzyl-3,6 -dithio-6-(hydroxymethyl)-diketopiperazine dithiol oxidase | O2 + H+ + 3-benzyl-3,6 -disulfanyl- 6-(hydroxymethyl)-DKP <=> H2O2 + 3-benzyl-3,6 -disulfide-6-(hydroxymethyl)-DKP | EC 1.8.3.2; MetaCyc RXN-15684
rxn00090 | glutathione:oxygen oxidoreductase | O2 + 2 GSH => H2O2 + Oxidized glutathione | EC 1.8.3.3; KEGG R00120; MetaCyc GLUTATHIONE-OXIDASE-RXN; Rhea 24112, 24113, 24114, 24115; also called glutathione oxidase
rxn43310 | unnamed reaction | H2O2 => O2 + 2 GSH | EC 1.8.3.3; MetaCyc GLUTATHIONE-OXIDASE-RXN; not balanced as written (MI:C:-20/H:-30/N:-6/O:-12/S:-2|CI:2)
rxn01350 | Methanethiol:oxygen oxidoreductase | H2O + O2 + MTTL => H2O2 + Formaldehyde + H+ + H2S | EC 1.8.3.4; KEGG R01851; MetaCyc METHANETHIOL-OXIDASE-RXN; Rhea 11812, 11813, 11814, 11815; also called (MM)-oxidase; MT-oxidase; methanethiol oxidase; methyl mercaptan oxidase
rxn05089 | S-prenyl-L-cysteine:oxygen oxidoreductase | H2O + O2 + Prenyl-L-cysteine <=> H2O2 + L-Cysteine + Prenal | EC 1.8.3.5; KEGG R07360; MetaCyc 1.8.3.5-RXN; also called prenylcysteine lyase; prenylcysteine oxidase
rxn16406 | S-(2E,6E)-farnesyl-L-cysteine oxidase | H2O + O2 + Farnesylcysteine => H2O2 + L-Cysteine + 2-trans,6-trans-Farnesal | EC 1.8.3.5, 1.8.3.6; KEGG R09562; MetaCyc RXN-11623; Rhea 30231, 30232, 30233, 30234; also called FC lyase; FCLY; farnesylcysteine lyase
rxn22000 | farnesylcysteine lyase | H2O + O2 + Farnesylcysteine => H2O2 + L-Cysteine + 2-trans,6-trans-Farnesal | EC 1.8.3.5, 1.8.3.6; KEGG R09562; MetaCyc RXN-11623; Rhea 30231, 30232, 30233, 30234; also called FC lyase; FCLY; S-(2E,6E)-farnesyl-L-cysteine oxidase; obsolete duplicate of rxn16406
rxn30569 | 1.8.3.5-RXN | H2O + O2 + Prenyl-L-cysteine => H2O2 + L-Cysteine + 3-Methylbut-2-enal | EC 1.8.3.5, 1.8.3.5-; KEGG R07360; MetaCyc 1.8.3.5-RXN; also called R_S_prenyl_L_cysteine_oxygen_oxidoreductase
rxn31518 | R_S_prenyl_L_cysteine_oxygen_oxidoreductase | H2O + O2 + Prenyl-L-cysteine => H2O2 + L-Cysteine + 3-Methylbut-2-enal | EC 1.8.3.5, 1.8.3.5-; KEGG R07360; MetaCyc 1.8.3.5-RXN; obsolete duplicate of rxn30569
rxn44053 | unnamed reaction | O2 + L-Cysteine-Desulfurases + 2 Thiols <=> H2O + 2 H+ + H2S + Disulfides + Protein-formylglycine | EC 1.8.3.7; MetaCyc RXN-16226